volatile benzenoid biosynthesis I (ester formation) (MetaCyc pathway; reactions matched in BKMS-react)

1. benzoyl-CoA + benzyl alcohol = CoA + benzyl benzoate
   enzyme: benzyl alcohol O-benzoyltransferase (EC 2.3.1.196)
   note: natural substrates
   ids: MetaCyc RXN-6724; SABIO-RK 14186; BRENDA BR49454
2. acetyl-CoA + benzyl alcohol = CoA + benzyl acetate
   enzyme: benzyl alcohol O-benzoyltransferase (EC 2.3.1.196); acetyl-CoA-benzylalcohol acetyltransferase (EC 2.3.1.224); alcohol O-acetyltransferase (EC 2.3.1.84) [Saccharomyces cerevisiae S288C ATF1, ATF2, EEB1, EHT1]
   note: natural substrates
   ids: MetaCyc RXN-6762; SABIO-RK 14358; BRENDA BR50639
3. S-adenosyl-L-methionine + benzoate = S-adenosyl-L-homocysteine + methyl benzoate
   enzyme: benzoate O-methyltransferase (EC 2.1.1.273) [Arabidopsis thaliana BSMT1]; salicylate 1-O-methyltransferase (EC 2.1.1.274) [Arabidopsis thaliana BSMT1]; anthranilate O-methyltransferase (EC 2.1.1.277); nicotinic acid methyltransferase (EC 2.1.1.B119)
   note: natural substrates
   ids: MetaCyc RXN-6722; SABIO-RK 14114; BRENDA BR50619
4. S-adenosyl-L-methionine + salicylate = S-adenosyl-L-homocysteine + methyl salicylate
   enzyme: benzoate O-methyltransferase (EC 2.1.1.273) [Arabidopsis thaliana BSMT1]; salicylate 1-O-methyltransferase (EC 2.1.1.274) [Arabidopsis thaliana BSMT1]
   note: natural substrates
   ids: MetaCyc RXN-6723; SABIO-RK 16097; BRENDA BR50620
Gene names in square brackets are Swiss-Prot proteins with that EC number.